MetaCyc pathway: mangrove triterpenoid biosynthesis

6 reactions in ModelSEED biochemistry, ordered through shared intermediates.

1. rxn02291 | (S)-2,3-Epoxysqualene mutase (cyclizing, cycloartenol-forming) | Squalene 2,3-oxide <=> Cycloartenol | EC 5.4.99.8
2. rxn04327 | (3S)-2,3-epoxy-2,3-dihydrosqualene mutase (cyclizing, lupeol-forming) | Squalene 2,3-oxide => Lupeol | EC 5.4.99.41
3. rxn04330 | (3S)-2,3-epoxy-2,3-dihydrosqualene mutase (cyclizing, beta-amyrin-forming) | Squalene 2,3-oxide => beta-Amyrin | EC 5.4.99.39
4. rxn04332 | (3S)-2,3-epoxy-2,3-dihydrosqualene mutase (cyclizing, alpha-amyrin-forming) | Squalene 2,3-oxide => alpha-Amyrin | EC 5.4.99.40
5. rxn16318 | (S)-2,3-epoxysqualene mutase (cyclizing, taraxerol-forming) | Squalene 2,3-oxide => Taraxerol | EC 5.4.99.35
6. rxn16556 | (S)-2,3-epoxysqualene mutase (cyclizing, germanicol-forming) | Squalene 2,3-oxide => Germanicol | EC 5.4.99.34

Classes: Triterpenoid Biosynthesis; Terpenoid Biosynthesis; Secondary Metabolite Biosynthesis

Contains: α-amyrin biosynthesis; avenacin biosynthesis, initial reactions; lupeol biosynthesis